Sequential pathway leading to renal ischemia-reperfusion injury
Reverse Signaling through the Co-Stimulatory Ligand, CD137L, as a Critical Mediator of Sterile Inflammation. Sang Jun Park, et al. Mol Cells. 2012 Jun 30;33(6):533-537. PMC3887753, F1

The sequential pathway leading to renal ischemia-reperfusion injury. Ischemia damages tubular epithelial cells (TECs), which in turn release endogenous TLR ligands. TLR signals induce chemokine production for NK cell chemotaxis. NK cells stimulate TECs to secrete CXCR2 chemokines to recruit neutrophils. Neutrophils are the final effector cells that mediate ischemia-reperfusion renal injury.

Candidate Homo sapiens genes, from OCR of the figure and alias matching: CCR5, TLR2, CXCR2
